Rabeprazole
Mus musculus, Comparative Toxicogenomics Database, MeSH D064750

Effects on cell and tissue processes:
- Rabeprazole results in decreased positive regulation of melanin biosynthetic process, in Melanocytes, Cell Line, Tumor (PMID 25337692)
